Organism: Arabidopsis thaliana
Source: PlantGSEA

Genes (306):
A/N-InvD, ACA1, ACA2, ACR9, ACS10, ACX4, AFR, AGC1.7, AGL21, AIF1, ALB3, AMK2, AN, ARF3, ASG8, AT1G03050, AT1G03210, AT1G03960, AT1G04290, AT1G06890, AT1G10610, AT1G12120, AT1G13640, AT1G14670, AT1G15350,
AT1G16560, AT1G16760, AT1G18990, AT1G20280, AT1G20540, AT1G21070, AT1G22110, AT1G22200, AT1G22730, AT1G22800, AT1G22850, AT1G27930, AT1G29120, AT1G32220, AT1G32520, AT1G33050, AT1G33290, AT1G44000, AT1G47980, AT1G50290, AT1G50390, AT1G51340, AT1G51915, AT1G52680, AT1G54070,
AT1G55000, AT1G55260, AT1G63060, AT1G68710, AT1G70040, AT1G70420, AT1G71410, AT1G72340, AT1G72460, AT1G73530, AT1G73630, AT1G74320, AT1G76570, AT1G76670, AT1G79660, AT2G01480, AT2G02970, AT2G03390, AT2G10970, AT2G14800, AT2G15240, AT2G15640, AT2G16730, AT2G16980, AT2G18180,
AT2G19000, AT2G19010, AT2G20440, AT2G20830, AT2G25790, AT2G26850, AT2G28080, AT2G29020, AT2G29360, AT2G29790, AT2G36630, AT2G37240, AT2G37480, AT2G37730, AT2G37840, AT2G40400, AT2G40620, AT2G43160, AT2G45250, AT2G45610, AT2G45670, AT2G46140, AT2G46910, AT2G47020, AT2G47120,
AT2G47340, AT3G01620, AT3G01820, AT3G03080, AT3G05100, AT3G05165, AT3G06150, AT3G06780, AT3G06830, AT3G07870, AT3G09320, AT3G09760, AT3G10460, AT3G11100, AT3G11690, AT3G11740, AT3G15630, AT3G16310, AT3G19970, AT3G20200, AT3G20530, AT3G21570, AT3G23170, AT3G24120, AT3G24530,
AT3G27770, AT3G28770, AT3G28780, AT3G28790, AT3G28810, AT3G28830, AT3G28840, AT3G28980, AT3G44430, AT3G46430, AT3G49310, AT3G50340, AT3G51730, AT3G52610, AT3G56680, AT3G58510, AT3G58670, AT3G60040, AT3G60300, AT3G62640, AT4G00090, AT4G00350, AT4G02480, AT4G03290, AT4G04980,
AT4G08240, AT4G08400, AT4G09950, AT4G12930, AT4G14100, AT4G14810, AT4G14930, AT4G15980, AT4G16040, AT4G16745, AT4G17690, AT4G17790, AT4G18395, AT4G19110, AT4G19830, AT4G20230, AT4G20390, AT4G22850, AT4G23490, AT4G24630, AT4G25780, AT4G27980, AT4G29450, AT4G29735, AT4G30310,
AT4G30690, AT4G31290, AT4G31340, AT4G32590, AT4G33230, AT4G33780, AT4G35980, AT4G36640, AT4G38330, AT4G38480, AT5G02720, AT5G07420, AT5G09510, AT5G09820, AT5G10650, AT5G15110, AT5G18140, AT5G20390, AT5G20460, AT5G22480, AT5G23340, AT5G25340, AT5G27870, AT5G27980, AT5G28010,
AT5G28470, AT5G38390, AT5G38760, AT5G39870, AT5G41780, AT5G43530, AT5G44520, AT5G45950, AT5G46140, AT5G47620, AT5G48780, AT5G52450, AT5G52960, AT5G57040, AT5G57830, AT5G58110, AT5G60260, AT5G61360, AT5G61710, AT5G62750, AT5G65520, AT5G66050, AT5G66290, ATCHX1, ATCSLA09,
ATRER1C1, AUG6, BT2, BT5, BXL1, C2, Cand3, CHX14, CM3, COBL11, CXIP2, CYP71B31, CYP86A8, DAG2, EDA24, ELF4-L4, FAD3, FBA4, FCLY, GAE4, GLOX1, GOS11, GPDHp, HEMA1, HEXO3,
INVH, J8, JMT, KAO2, LBD25, LCL1, LCR10, LCR17, LCR72, LSD1, LYC, MLP168, MS2, mSFC1, MSRA5, MUB2, NCED6, NRS/ER, NTRA, PBCP, PDK, PGPS2, PIRL6, PP2C74, PPD5,
PPDK, PRS3, QQS, RD21A, RPE, RPS17, SDIR1, SDP1-LIKE, SHW1, SIGC, SIS, SLP2, SOS2, SRG3, SS3, SUFE2, TAF8, TBL20, TPPF, TPST, TRM10, TT10, TYRDC, UBQ3, UMAMIT13,
UMAMIT34, UNE15, UNE17, UTR5, VDAC4, WRKY45

Down-regulated in SIV PT v dry pollen (Table S13 PubmedID:19714218)

Set: QIN_SIV-PT/DRY-POLLEN_DN
For successful reproduction in flowering plants, a single-celled pollen tube must rapidly extend through female pistil tissue, locate female gametes, and deliver sperm. Pollen tubes undergo a dramatic transformation while growing in the pistil; they grow faster compared to tubes grown in vitro and become competent to perceive and respond to navigation cues secreted by the pistil. The genes expressed by pollen tubes in response to growth in the pistil have not been characterized. We used a surgical procedure to obtain large quantities of uncontaminated pollen tubes that grew through the pistil and defined their transcriptome by microarray analysis. Importantly, we identify a set of genes that are specifically expressed in pollen tubes in response to their growth in the pistil and are not expressed during other stages of pollen or plant development. We analyzed mutants in 33 pollen tube¨Cexpressed genes using a sensitive series of pollen function assays and demonstrate that seven of these genes are critical for pollen tube growth; two specifically disrupt growth in the pistil. By identifying pollen tube genes induced by the pistil and describing a mutant analysis scheme to understand their function, we lay the founDation for functional genomic analysis of pollen¨Cpistil interactions
Authors: Liming Lai and Xijin Ge
Collection: Literature
